Organism: Escherichia coli K-12 MG1655
General function: chaperone-mediated protein complex assembly
Specific function: May have a specific role in the maturation of the large subunits of HYD1 and HYD2.

## Gene Ontology
Function: chaperone-mediated protein complex assembly

Protein: Hydrogenase-2 operon protein HybG (hybG, b2990, UniProt P0AAM7)